# PPM1F (protein phosphatase, Mg2+/Mn2+ dependent 1F)

Organism: Homo sapiens
Source: DEPOD

Protein substrates and sites (4):
- CAMK1 (calcium/calmodulin dependent protein kinase I): (in vitro); PMID 15680915
- CAMK2A (calcium/calmodulin dependent protein kinase II alpha): Thr-286 MHRQEtVDCLK (in vitro); PMID 15140879
- CAMK4 (calcium/calmodulin dependent protein kinase IV): (in vitro); PMID 15680915
- PAK1 (p21 (RAC1) activated kinase 1): Ser-57, Thr-422 DRFYRsILAGD, QSKRStMVGTP (in vitro and in vivo); PMID 11864573
